Type: protein
Organism: Homo sapiens

Targets:
- [this protein] down-regulates the activity of AKT (protein family) (indirect). PMID 18534819
- [this protein] down-regulates the activity of AKT1 (indirect). PMID 18534819
- [this protein] down-regulates AURKB (indirect). PMID 18250156
- [this protein] down-regulates CDC25C (indirect). PMID 10097108
- [this protein] up-regulates ABL1 by binding. PMID 9168117
- [this protein] up-regulates the activity of RIF1 by binding. PMID 15342490
- [this protein] stabilizes AATF by phosphorylation at Ser189. PMID 17157788
- [this protein] up-regulates ABL1 by phosphorylation at Ser446. PMID 9168116
- [this protein] up-regulates the activity of ABRAXAS1 by phosphorylation at Ser406, Ser404. PMID 26778126
- [this protein] up-regulates the activity of AGER by phosphorylation at Ser391. PMID 28977635
- [this protein] up-regulates the activity of APLF by phosphorylation. PMID 18077224
- [this protein] up-regulates the activity of ATF1 by phosphorylation at Ser51. PMID 20730097
- [this protein] up-regulates ATF2 by phosphorylation at Ser490, Ser498. PMID 15916964
- [this protein] up-regulates the activity of [this protein] by phosphorylation at Ser1981, Ser367, Ser2996, Ser1893. PMID 21149446
- [this protein] up-regulates the activity of AVEN by phosphorylation at Ser135, Ser308. PMID 18571408
- [this protein] up-regulates the activity of BCL10 by phosphorylation at Thr91. PMID 24732096
- [this protein] up-regulates BLM by phosphorylation at Thr99. PMID 12034743
- [this protein] up-regulates BRCA1 by phosphorylation at Ser1387, Ser1457, Ser1466, Ser1330, Ser1497, Ser1524, Ser1423, Ser1542. PMID 12183412, PMID 10550055, PMID 19683496, PMID 12024016
- [this protein] stabilizes BTRC by phosphorylation at Ser158. PMID 33676897
- [this protein] up-regulates BUB1 by phosphorylation at Ser314. PMID 22099307
- [this protein] up-regulates the activity of BUB3 by phosphorylation at Ser135. PMID 35085551
- [this protein] up-regulates the activity of CCAR2 by phosphorylation at Thr454. PMID 22735644
- [this protein] up-regulates CCDC6 by phosphorylation at Thr434. PMID 23108047
- [this protein] stabilizes CDKN1B by phosphorylation at Ser140. PMID 27611996
- [this protein] up-regulates CHEK1 by phosphorylation at Ser317, Ser345. PMID 20068082
- [this protein] up-regulates the activity of CHEK2 by phosphorylation at Thr68, Thr26, Ser35, Ser33, Ser50, Ser28, Ser19. PMID 16481012, PMID 12024051, PMID 10973490
- [this protein] up-regulates the activity of CSNK1D by phosphorylation. PMID 22976441
- [this protein] up-regulates the activity of DCK by phosphorylation at Ser74. PMID 22850745, PMID 27879648
- [this protein] up-regulates DCLRE1C by phosphorylation at Ser516, Ser503, Ser645. PMID 16874298
- [this protein] stabilizes DGCR8 by phosphorylation at Ser677. PMID 34188037
- [this protein] stabilizes DYRK2 by phosphorylation at Thr106, Ser442. PMID 19965871
- [this protein] stabilizes E2F1 by phosphorylation at Ser31. PMID 11459832
- [this protein] up-regulates EP300 by phosphorylation at Ser106. PMID 20471956
- [this protein] up-regulates EXO1 by phosphorylation. PMID 20019063
- [this protein] up-regulates FANCA by phosphorylation at Ser1449. PMID 19109555
- [this protein] up-regulates FANCD2 by phosphorylation at Ser222, Ser1407, Ser1401, Ser1404. PMID 12086603
- [this protein] up-regulates FBXO31 by phosphorylation at Ser278. PMID 19412162
- [this protein] up-regulates the activity of FBXW7 by phosphorylation at Ser26. PMID 26774286
- [this protein] up-regulates H2AX by phosphorylation at Ser140. PMID 18158901, PMID 21690091
- [this protein] up-regulates HIF1A by phosphorylation at Ser696. PMID 21095582
- [this protein] up-regulates the activity of HMGA1 by phosphorylation. PMID 18783938
- [this protein] up-regulates HNF1A by phosphorylation at Ser249. PMID 24821553
- [this protein] up-regulates the activity of IPO9 by phosphorylation. PMID 26943034
- [this protein] up-regulates the activity of ITCH by phosphorylation at Ser162. PMID 23435430
- [this protein] up-regulates the activity of KAT8 by phosphorylation at Thr392. PMID 24953651
- [this protein] up-regulates the activity of KHDC3L by phosphorylation at Thr156, Thr145. PMID 31609975
- [this protein] up-regulates KHSRP by phosphorylation at Ser670, Ser274. PMID 21329876
- [this protein] stabilizes KIFC1 by phosphorylation at Ser26. PMID 33397932
- [this protein] up-regulates the activity of L3MBTL2 by phosphorylation. PMID 31225475
- [this protein] up-regulates the activity of LAMTOR5 by phosphorylation. PMID 23667255
- [this protein] up-regulates the activity of MAD1L1 by phosphorylation at Ser214. PMID 24728176
- [this protein] up-regulates MDC1 by phosphorylation. PMID 12607003
- [this protein] up-regulates the activity of MECOM by phosphorylation at Ser1039, Ser1037. PMID 29939287
- [this protein] up-regulates the activity of METTL3 by phosphorylation at Ser43. PMID 32615088
- [this protein] up-regulates the activity of MPG by phosphorylation at Ser172. PMID 25100205
- [this protein] up-regulates MRE11 by phosphorylation at Ser264. PMID 10608806
- [this protein] up-regulates the activity of NABP2 by phosphorylation at Thr117. PMID 18449195
- [this protein] up-regulates NBN by phosphorylation at Ser397, Ser343, Ser278, Ser615. PMID 10839545, PMID 10608806, PMID 10802669, PMID 10839544
- [this protein] up-regulates NFAT5 by phosphorylation at Ser1197, Ser1247, Ser1367. PMID 15173573
- [this protein] up-regulates the activity of NPM1 by phosphorylation. PMID 21499441
- [this protein] up-regulates the activity of PAN2 by phosphorylation at Ser1003. PMID 33097710
- [this protein] up-regulates the activity of PEX5 by phosphorylation at Ser141. PMID 26344566
- [this protein] up-regulates the activity of PIDD1 by phosphorylation at Thr788. PMID 22854598
- [this protein] up-regulates PNKP by phosphorylation at Ser114, Ser126. PMID 21824916
- [this protein] up-regulates the activity of POLL by phosphorylation at Thr204. PMID 28109743
- [this protein] up-regulates the activity of PPM1G by phosphorylation at Ser183. PMID 26324325
- [this protein] up-regulates the activity of PPP2R5C by phosphorylation at Ser520. PMID 21460856
- [this protein] up-regulates the activity of PPP2R5C by phosphorylation. PMID 21460856
- [this protein] up-regulates the activity of PPP2R5D by phosphorylation. PMID 21460856
- [this protein] up-regulates the activity of PRKAA2 by phosphorylation at Thr172. PMID 23871434
- [this protein] up-regulates PRKDC by phosphorylation at Thr2609. PMID 17189255
- [this protein] up-regulates the activity of RAD9A by phosphorylation at Ser272. PMID 11278446
- [this protein] up-regulates the activity of RANBP9 by phosphorylation. PMID 26943034
- [this protein] up-regulates RASSF1 by phosphorylation at Ser135. PMID 19962312
- [this protein] up-regulates the activity of RNF138 by phosphorylation at Ser124. PMID 27195665
- [this protein] up-regulates RNF20 by phosphorylation. PMID 21763684
- [this protein] up-regulates the activity of RNF20 by phosphorylation at Ser172. PMID 21362549
- [this protein] up-regulates RNF40 by phosphorylation. PMID 21763684
- [this protein] up-regulates the activity of RNF40 by phosphorylation at Ser114. PMID 21362549
- [this protein] up-regulates RPA2 by phosphorylation at Thr21. PMID 14872059
- [this protein] up-regulates RRM2B by phosphorylation at Ser72. PMID 19015526
- [this protein] up-regulates SMAD1 by phosphorylation at Ser239. PMID 22588298
- [this protein] up-regulates the activity of SMC1A by phosphorylation at Ser966. PMID 11877376
- [this protein] up-regulates SMC1A by phosphorylation at Ser957, Ser966. PMID 11877377
- [this protein] up-regulates the activity of SMURF2 by phosphorylation at Ser384. PMID 33097595
- [this protein] up-regulates the activity of SNAI1 by phosphorylation at Ser100. PMID 23891091
- [this protein] up-regulates STK11 by phosphorylation at Thr367. PMID 12234250
- [this protein] up-regulates TAOK1 by phosphorylation at Thr643, Ser990, Thr785. PMID 17396146
- [this protein] up-regulates TDP1 by phosphorylation at Ser81. PMID 19851285
- [this protein] up-regulates the activity of TERF1 by phosphorylation at Ser219. PMID 11375976
- [this protein] stabilizes TP53 by phosphorylation at Ser15, Ser20, Ser9, Ser46. PMID 11875057, PMID 17967874, PMID 20663147, PMID 15254178, PMID 17157788
- [this protein] up-regulates TP53BP1 by phosphorylation at Thr302, Ser1219, Ser831. PMID 22621922
- [this protein] up-regulates the activity of TTC5 by phosphorylation at Ser203. PMID 15448695
- [this protein] up-regulates the activity of UBQLN4 by phosphorylation at Ser318. PMID 30612738
- [this protein] up-regulates the activity of UCHL3 by phosphorylation at Ser75. PMID 27941124
- [this protein] up-regulates the activity of UFL1 by phosphorylation at Ser462. PMID 30886146
- [this protein] stabilizes USP10 by phosphorylation at Ser337, Thr42. PMID 20096447
- [this protein] up-regulates the activity of USP10 by phosphorylation at Ser337, Thr42. PMID 35627217
- [this protein] up-regulates the activity of USP24 by phosphorylation. PMID 25578727
- [this protein] up-regulates the activity of USP28 by phosphorylation. PMID 31938050
- [this protein] up-regulates the activity of WRAP53 by phosphorylation at Ser64. PMID 27715493
- [this protein] up-regulates the activity of XRCC6 by phosphorylation at Ser33, Ser27. PMID 26337656
- [this protein] up-regulates the activity of ZEB1 by phosphorylation at Ser585. PMID 25086746
- [this protein] up-regulates the activity of ZFHX3 by phosphorylation at Ser1180. PMID 21729327
- [this protein] up-regulates ZNF148 by phosphorylation at Ser202. PMID 17560543
- [this protein] down-regulates the activity of ACTR8 by phosphorylation at Ser412. PMID 29759113
- [this protein] down-regulates the activity of BID by phosphorylation. PMID 23069655
- [this protein] down-regulates the activity of BRD7 by phosphorylation at Ser263. PMID 33101843
- [this protein] down-regulates COP1 by phosphorylation at Ser387. PMID 16931761
- [this protein] down-regulates the activity of CREB1 by phosphorylation at Ser97. PMID 15073328
- [this protein] down-regulates CREB1 by phosphorylation at Thr100, Ser107. PMID 15073328
- [this protein] down-regulates DAXX by phosphorylation at Ser564. PMID 23405218
- [this protein] down-regulates DBF4 by phosphorylation at Ser539, Ser502, Thr449. PMID 22123827
- [this protein] down-regulates EIF4EBP1 by phosphorylation at Ser112. PMID 11146653
- [this protein] down-regulates the activity of ELF4 by phosphorylation. PMID 21616937
- [this protein] down-regulates the quantity of EZH2 by phosphorylation at Ser734. PMID 24162653
- [this protein] destabilizes EZH2 by phosphorylation at Ser729. PMID 24162653
- [this protein] down-regulates the activity of IKBKG by phosphorylation at Ser85; target in IKK-complex. PMID 16497931
- [this protein] destabilizes LARP7 by phosphorylation at Thr440. PMID 32726637
- [this protein] down-regulates the activity of MACROD2 by phosphorylation. PMID 28069995
- [this protein] down-regulates the activity of MDM2 by phosphorylation at Ser386, Ser429, Ser395. PMID 19816404, PMID 12383858, PMID 17936559, PMID 11331603
- [this protein] destabilizes MDM4 by phosphorylation at Ser367. PMID 16943424
- [this protein] down-regulates MDM4 by phosphorylation at Ser403, Ser342. PMID 16943424, PMID 16082221
- [this protein] destabilizes NKX3-1 by phosphorylation at Thr134, Thr166. PMID 23890999
- [this protein] down-regulates the quantity of NKX3-1 by phosphorylation. PMID 23890999
- [this protein] destabilizes NOP53 by phosphorylation at Thr289, Ser233. PMID 27829214
- [this protein] down-regulates the activity of PLK1 by phosphorylation. PMID 20042274
- [this protein] down-regulates PPP1R2 by phosphorylation at Ser44. PMID 18250156
- [this protein] down-regulates RBBP8 by phosphorylation at Ser664, Ser745. PMID 10910365
- [this protein] down-regulates the activity of RELA by phosphorylation at Ser547. PMID 24957606
- [this protein] down-regulates SIAH1 by phosphorylation at Ser19. PMID 18536714
- [this protein] destabilizes TOP2B by phosphorylation at Ser1135. PMID 32015321
- [this protein] down-regulates TP63 by phosphorylation at Ser477, Ser560, Thr491. PMID 18769144
- [this protein] destabilizes UCK1 by phosphorylation. PMID 31938050
- [this protein] down-regulates the activity of USP28 by phosphorylation at Ser67, Ser714, Ser495. PMID 31938050
- [this protein] down-regulates the activity of ZNF420 by phosphorylation at Ser68. PMID 19377469
- [this protein] acts, with unknown effect, on [this protein] by phosphorylation at Ser440. PMID 10608806
- [this protein] acts, with unknown effect, on BRCA1 by phosphorylation at Ser1524. PMID 10550055
- [this protein] acts, with unknown effect, on FANCI by phosphorylation at Ser730. PMID 17412408
- [this protein] acts, with unknown effect, on MCM3 by phosphorylation at Ser535. PMID 15210935
- [this protein] acts, with unknown effect, on NHEJ1 by phosphorylation at Ser251. PMID 18644470
- [this protein] acts, with unknown effect, on RAD17 by phosphorylation at Ser646, Ser656. PMID 10608806
- [this protein] acts, with unknown effect, on RAD50 by phosphorylation at Ser635. PMID 17570479
- [this protein] acts, with unknown effect, on RPA2 by phosphorylation at Thr21. PMID 14872059
- [this protein] acts, with unknown effect, on SMC3 by phosphorylation at Ser1083. PMID 18442975
- [this protein] acts, with unknown effect, on SP1 by phosphorylation at Ser101. PMID 18619531
- [this protein] acts, with unknown effect, on STK11 by phosphorylation at Thr363. PMID 12234250
- [this protein] acts, with unknown effect, on TP53BP1 by phosphorylation at Ser6, Ser784, Ser29, Ser25. PMID 12697768
- [this protein] acts, with unknown effect, on WRN by phosphorylation at Ser1141, Ser1292. PMID 10608806
- [this protein] acts, with unknown effect, on XPA by phosphorylation at Ser196, Ser173. PMID 16540648
- [this protein] increases the expression of PVR by transcriptional regulation (indirect). PMID 21406724

Regulator: ATM
Identifier: Q13315
Protein name: Serine-protein kinase ATM